Pathway figure: Signaling of SGK3 and AKT
Paper: SGK3 (CISK) may induce tumor angiogenesis (Hypothesis). MINZHI HOU, et al. Oncol Lett. 2015 Jul;10(1):23-26. PMC4487054, Figure 1
Automatic matches of the figure's words to Homo sapiens gene names (unchecked): FOXC2, ID1, PTEN, PDK1, SGK3, CXCR4, SP1, FLII, TSC2, BAD

Caption: Signaling of SGK3 and AKT. Activation of PI3K leads to phosphorylation of PDK1, subsequently leading to phosphorylation and activation of AKT and SGK3. Cell survival and cell growth/proliferation: By regulating the downstream targets, SGK3 and AKT show a parallel function in cell survival (Bcl-xL, BAD, FKHRs, GSK3-β) and cell growth/proliferation (GSK3-β, TSC2, PRAS40). SGK3 also induces cell survival by downregulating CXCR4 through the interaction with ubiquitin ligase AIP4. SGK3 mediates ER-positive cancer cells survival by phosphorylating its co-activator, FLI-I. Angiogenesis: PI3K signaling pathways involve in the Foxc2-mediated angiogenesis process. Inhibition of GSK3-β by PI3K/AKT up-regulates the expression of HIF-1α, which induces VEGF transcriptional activation to promote angiogenesis. ○Resistin activates PI3K/AKT to increase the interaction with Sp1, resulting in upregulation of VEGF expression to promote angiogenesis. ★PI3K/AKT is mediated by Id1 to enhance EPC angiogenesis in ovarian cancer. ∆By regulating PI3K/PTEN/AKT/GSK-3β pathway, HIV-1 Tat in KSHV vIL-6-induced angiogenesis. SDF-1/CXCR4 receptor ligand system up-regulates VEGF expression to promote angiogenesis. Hypothesis: The red arrow pathways are our hypothesis: SGK3 may involve in tumor angiogenesis by regulating CXCR4 or/and GSK-3β. PI3K, phosphoinositide 3-kinase; PDK1, 3-phosphoinositide-dependent kinase 1; AKT, v-akt murine thymoma viral oncogene homolog; SGK3, serum- and glucocorticoid-inducible protein kinase 3; Bcl-xL, B-cell lymphoma-extra large; FKHRs, forkhead family of transcription factors; BAD, Bcl-2-associated death promoter; FLI-I, flightless-I; GSK3-β, glycogen synthase kinase-β; TSC2, tuberous sclerosis factor 2; PTEN, phosphatase and tensin homolog; PRAS40, proline-rich AKT substrate of 40 kDa; SDF-1, stromal cell-derived factor 1; CXCR4, C-X-C chemokine receptor type 4; HIF1α, hypoxia-inducible factor-1α; VEGF, vascular endothelial growth factor; Id1, inhibitor of DNA binding/differentiation 1; EPC, endothelial progenitor cell; KSHV vIL-6, Kaposi's sarcoma-associated herpesvirus viral interleukin-6; HIV-1, human immunodeficiency virus type 1; Tat, transactivator of transcription; ER, estrogen receptor; AIP4, atrophin-1-interacting protein 4; FOXC2, forkhead box protein C2; Sp1, specificity protein 1.
